gerE regulon
Bacillus subtilis subsp. subtilis str. 168, Abasy Atlas

Regulator gene: BSU28410, transcriptional regulator required for the expression of late spore coat genes

Activated targets (49):
- ytxO (BSU30890), hypothetical protein: weak evidence
- spsK (BSU37820), spore coat polysaccharide biosynthesis protein SpsK: weak evidence
- yvdP (BSU34520), FAD-linked oxidoreductase YvdP: weak evidence
- cgeD (BSU19760), spore maturation protein CgeD: weak evidence
- rfbB (BSU37830), dTDP-glucose 4,6-dehydratase: weak evidence
- spsD (BSU37880), spore coat polysaccharide biosynthesis protein SpsD: weak evidence
- cotX (BSU11760), spore coat protein X: weak evidence
- spsE (BSU37870), spore coat polysaccharide biosynthesis protein SpsE: weak evidence
- ymaG (BSU17310), hypothetical protein: weak evidence
- yfnE (BSU07300), glycosyltransferase YfnE: weak evidence
- lipC (BSU04110), spore germination lipase LipC: weak evidence
- spsG (BSU37850), spore coat polysaccharide biosynthesis protein SpsG: weak evidence
- cotSA (BSU30910), spore coat protein SA: weak evidence
- sspG (BSU32640), small acid-soluble spore protein G: weak evidence
- cotD (BSU22200), spore coat protein D: weak evidence
- ykzQ (BSU13789), hypothetical protein: weak evidence
- yppG (BSU22250), hypothetical protein: weak evidence
- yhzE (BSU09958), hypothetical protein: weak evidence
- ftsY (BSU15950), signal recognition particle receptor FtsY: weak evidence
- yeeK (BSU06850), spore coat protein YeeK: weak evidence
- yurS (BSU32650), hypothetical protein: weak evidence
- BSU19810, pseudo: weak evidence
- spsL (BSU37810), spore coat polysaccharide biosynthesis protein SpsL: weak evidence
- cotZ (BSU11740), spore coat protein Z: weak evidence
- rmlA (BSU37840), glucose-1-phosphate thymidylyltransferase: weak evidence
- ynzH (BSU17670), spore coat protein: weak evidence
- yxeE (BSU39580), hypothetical protein: weak evidence
- yfnH (BSU07270), glucose-1-phosphate cytidylyltransferase: weak evidence
- yfnG (BSU07280), CDP-sugar-dehydratase/epimerase: weak evidence
- yfnF (BSU07290), hypothetical protein: weak evidence
- spsF (BSU37860), spore coat polysaccharide biosynthesis protein SpsF: weak evidence
- yfnD (BSU07310), hypothetical protein: weak evidence
- spsA (BSU37910), spore coat polysaccharide biosynthesis protein SpsA: weak evidence
- spsB (BSU37900), spore coat polysaccharide biosynthesis protein SpsB: weak evidence
- spsC (BSU37890), spore coat polysaccharide biosynthesis protein SpsC: weak evidence
- cotV (BSU11780), spore coat protein V: weak evidence
- cotW (BSU11770), spore coat protein W: weak evidence
- ylbD (BSU14970), hypothetical protein: weak evidence
- ylbE (BSU14980), hypothetical protein: weak evidence
- cotS (BSU30900), spore coat protein S: weak evidence
- cgeA (BSU19780), spore maturation protein CgeA: weak evidence
- cgeC (BSU19770), spore maturation protein CgeC: weak evidence
- cgeB (BSU19790), spore maturation protein CgeB: weak evidence
- cgeE (BSU19750), N-acetyltransferase CgeE: weak evidence
- yjzB (BSU11320), hypothetical protein: weak evidence
- cwlH (BSU25710), N-acetylmuramoyl-L-alanine amidase CwlH: weak evidence
- cotY (BSU11750), spore coat protein Y: weak evidence
- cotG (BSU36070), spore coat protein G: weak evidence
- cotC (BSU17700), spore coat protein C: weak evidence

Repressed targets (29):
- BSU_misc_RNA_79, miscRNA: weak evidence
- gerPF (BSU10670), spore germination protein: weak evidence
- yisY (BSU10900), AB hydrolase superfamily protein YisY: weak evidence
- gerPD (BSU10690), spore germination protein GerPD: weak evidence
- gerPC (BSU10700), spore germination protein GerPC: weak evidence
- gerT (BSU19490), spore germination protein GerT: weak evidence
- gerPA (BSU10720), spore germination protein GerPA: weak evidence
- BSU25760, pseudo: weak evidence
- ydgB (BSU05570), hypothetical protein: weak evidence
- ydgA (BSU05560), hypothetical protein: weak evidence
- BSU26390, pseudo: weak evidence
- tgl (BSU31270), protein-glutamine gamma-glutamyltransferase: weak evidence
- gerPB (BSU10710), spore germination protein: weak evidence
- gerPE (BSU10680), spore germination protein GerPE: weak evidence
- oxdD (BSU18670), oxalate decarboxylase (Mn2+-dependent); spore constituent: weak evidence
- yhjQ (BSU10600), cysteine-rich protein YhjQ: weak evidence
- yhjR (BSU10610), hypothetical protein: weak evidence
- cotT (BSU12090), spore coat protein: weak evidence
- cotP (BSU05550), spore coat protein P: weak evidence
- ytcB (BSU30870), UDP-glucose epimerase YtcB: weak evidence
- ysnD (BSU28320), hypothetical protein: weak evidence
- cotE (BSU17030), spore coat protein E: weak evidence
- cotB (BSU36050), spore coat protein B: weak evidence
- cotA (BSU06300), spore coat protein A: weak evidence
- cotM (BSU17970), spore coat protein M: weak evidence
- ywrJ (BSU36040), hypothetical protein: weak evidence
- ytcC (BSU30880), glycosyltransferase YtcC: weak evidence
- cotH (BSU36060), inner spore coat protein H: weak evidence
- ytcA (BSU30860), UDP-glucose 6-dehydrogenase YtcA: weak evidence
